10-epi-Cubebol
KEGG compound C21700

[Properties]
Formula: C15H26O
Exact mass: 222.1984
Mol weight: 222.3663

[Reactions]
trans,trans-Farnesyl diphosphate + H2O <=> 10-epi-Cubebol + Diphosphate (R11840, EC 4.2.3.175)

[Cross-references]
PubChem: 350078277
